Nfix mouse PMID:27880909
Organism: Mus musculus
Type: Gene Ontology causal activity model

Activities:
1. activity of Sox6 [PMID 27880909]
   part of: gene expression [PMID 27880909]

2. activity of Nfix [PMID 27880909]
   part of: gene expression [PMID 27880909]

3. activity of Nfix [PMID 27880909]
   part of: obsolete regulation of DNA-binding transcription factor activity [PMID 27880909]

4. activity of Sox6 [PMID 27880909]
   part of: obsolete regulation of DNA-binding transcription factor activity [PMID 27880909]

5. RNA polymerase II cis-regulatory region sequence-specific DNA binding, enabled by Sox6 [PMID 27880909]

6. RNA polymerase II cis-regulatory region sequence-specific DNA binding, enabled by Nfix [PMID 27880909]

Gene products: Nfix, Sox6